Ortholog: exopolysaccharide biosynthesis glycosyltransferase PssI
KEGG ortholog K25908
Symbol: pssI

## Pathways
Exopolysaccharide biosynthesis (map00543)

## Cross-references
COG: COG1216
CAZy: GT2

## References
Marczak M et al. PssJ Is a Terminal Galactosyltransferase Involved in the Assembly of the Exopolysaccharide Subunit in Rhizobium Leguminosarum bv. Trifolii. Int J Mol Sci 21:E7764 (2020) doi:10.3390/ijms21207764
